L20_leader regulon
Thermotoga naphthophila RKU-10, RegPrecise 3

Biological process: Ribosome biogenesis
Regulator family: RF00558
Regulog: L20_leader - Thermotogales
Regulator type: RNA regulatory element
Size: 3 genes in 1 operons
Method: comparative genomics reconstruction; positions are relative to the first gene's start codon

Regulated operons:
Operon infC-rpmI-rplT
  Element: AAAAAGCAAGTGGAG... at -137 (score 46)
  infC (Tnap_1218): Translation initiation factor 3
  rpmI (Tnap_1217): LSU ribosomal protein L35p
  rplT (Tnap_1216): LSU ribosomal protein L20p
